dxr (1-deoxy-D-xylulose 5-phosphate reductoisomerase, P9WNS1), Mycobacterium tuberculosis H37Rv

Lipid metabolism enzyme curated in SwissLipids (SLP:000001174). Curated reactions: 1.

1. 1-deoxy-D-xylulose 5-phosphate + NADPH + H(+) => 2-C-methyl-D-erythritol 4-phosphate + NADP(+) (RHEA:13719)